Signal transduction pathway of the BCR-ABL fusion gene and Imatinib action
An overview of the role of platelets in angiogenesis, apoptosis and autophagy in chronic myeloid leukaemia. Lisa Repsold, et al. Cancer Cell Int. 2017;17:89. PMC5664592, F4

Signal transduction pathway of the BCR-ABL fusion gene and Imatinib action. Imatinib selectively inhibits the tyrosine kinase activity that is responsible for the signaling pathway illustrated through tyrosine kinase phosphorylation of these interactions. Main signaling pathways associated with the oncogenic activity of the BCR-ABL gene is MYC, RAS, MAPK, STAT and PI3K. These pathways result in the inhibition of gene transcription, mitochondrial processing of apoptotic reactions and cytoskeletal organization culminating in an increase in abnormal cell activities including unimpeded proliferation, angiogenesis and enhanced cell survival. When Imatinib binds to the tyrosine kinase receptor it in turn deactivates these pathways resulting in cell death of the mutated leukemic cell (produced with Microsoft® PowerPoint®) [–, ]
